Organism: Homo sapiens
Source: PhosphoSitePlus regulatory sites

Modified sites with a known effect (3):
- K289 sumoylation: KANIRAVkREQFKQQ | function: molecular association, regulation | process: RNA splicing, induced | protein binding: EFTUD2 (induced); SF3A1 (induced); PRP4 (induced) | PMID 28379520
- T494 phosphorylation: TEAVQDPtKVEAHVR | domain PRP3 | function: molecular association, regulation; protein conformation | process: cell growth, altered | protein binding: PRPF6 (induced); PRPF4 (induced) | other binding: RNA (induced) | note: T494M mutation weakens self association and association with PRPF4, PRP6, and U4 and U6 snRNAs. | PMID 17932117
- K559 sumoylation: SNPAKKFkIEANAGQ | domain DUF1115 | function: molecular association, regulation | process: RNA splicing, induced | protein binding: EFTUD2 (induced); SF3A1 (induced); PRP4 (induced) | PMID 28379520

Protein: PRPF3 (pre-mRNA processing factor 3)
Protein type: RNA processing; RNA splicing; Spliceosome
UniProt: O43395
